Organism: Pseudomonas aeruginosa PAO1
Location: Cytoplasmic
General function: regulation of transcription, DNA-templated
Specific function: sequence-specific DNA binding transcription factor activity

Protein: probable transcriptional regulator (PA2681)